Organism: Staphylococcus aureus (strain Newman)

Member: Probable tRNA sulfurtransferase, gene thiI (NWMN_1609), UniProt A6QHP9, EC 2.8.1.4
  [ThiI sulfur-carrier protein]-S-sulfanyl-L-cysteine + a uridine in tRNA + 2 reduced [2Fe-2S]-[ferredoxin] + ATP + H(+) = [ThiI sulfur-carrier protein]-L-cysteine + a 4-thiouridine in tRNA + 2 oxidized [2Fe-2S]-[ferredoxin] + AMP + diphosphate [RHEA:24176]
  [ThiS sulfur-carrier protein]-C-terminal Gly-Gly-AMP + S-sulfanyl-L-cysteinyl-[cysteine desulfurase] + AH2 = [ThiS sulfur-carrier protein]-C-terminal-Gly-aminoethanethioate + L-cysteinyl-[cysteine desulfurase] + A + AMP + 2 H(+) [RHEA:43340]
  Location: Cytoplasm
  Function: Catalyzes the ATP-dependent transfer of a sulfur to tRNA to produce 4-thiouridine in position 8 of tRNAs, which functions as a near-UV photosensor. Also catalyzes the transfer of sulfur to the sulfur carrier protein ThiS, forming ThiS-thiocarboxylate. This is a step in the synthesis of thiazole, in the thiamine biosynthesis pathway. The sulfur is donated as persulfide by IscS.
  Evidence for the pathway: by sequence model

Sub-pathway: 4-methyl-5-(2-phosphoethyl)-thiazole from 5-(2-hydroxyethyl)-4-methylthiazole
Step 1 of 1: Hydroxyethylthiazole kinase, gene thiM (NWMN_1996), UniProt A6QIT6, EC 2.7.1.50
  5-(2-hydroxyethyl)-4-methylthiazole + ATP = 4-methyl-5-(2-phosphooxyethyl)-thiazole + ADP + H(+) [RHEA:24212]
  Cofactors: Mg(2+)
  Evidence for the pathway: by sequence model

Sub-pathway: thiamine phosphate from 4-amino-2-methyl-5-diphosphomethylpyrimidine and 4-methyl-5-(2-phosphoethyl)-thiazole
Step 1 of 1: Thiamine-phosphate synthase, gene thiE (NWMN_1995), UniProt A6QIT5, EC 2.5.1.3
  2-[(2R,5Z)-2-carboxy-4-methylthiazol-5(2H)-ylidene]ethyl phosphate + 4-amino-2-methyl-5-(diphosphooxymethyl)pyrimidine + 2 H(+) = thiamine phosphate + CO2 + diphosphate [RHEA:47844]
  2-(2-carboxy-4-methylthiazol-5-yl)ethyl phosphate + 4-amino-2-methyl-5-(diphosphooxymethyl)pyrimidine + 2 H(+) = thiamine phosphate + CO2 + diphosphate [RHEA:47848]
  4-methyl-5-(2-phosphooxyethyl)-thiazole + 4-amino-2-methyl-5-(diphosphooxymethyl)pyrimidine + H(+) = thiamine phosphate + diphosphate [RHEA:22328]
  Cofactors: Mg(2+)
  Function: Condenses 4-methyl-5-(beta-hydroxyethyl)thiazole monophosphate (THZ-P) and 2-methyl-4-amino-5-hydroxymethyl pyrimidine pyrophosphate (HMP-PP) to form thiamine monophosphate (TMP).
  Evidence for the pathway: by sequence model

Pathway: thiamine diphosphate biosynthesis (cofactor biosynthesis) in Staphylococcus aureus (strain Newman).
